Drug: Phenolphthalein, yellow
KEGG drug D06516
Also called: Feen-a-mint gum (TN)

## Efficacy
Laxative

## Class
Gastrointestinal agent
DG01770  Laxative

## Classification
Anatomical Therapeutic Chemical (ATC) classification > A ALIMENTARY TRACT AND METABOLISM > A06 DRUGS FOR CONSTIPATION > A06A DRUGS FOR CONSTIPATION > A06AB Contact laxatives > A06AB04 Phenolphthalein
Drug groups > Gastrointestinal agent > DG01770  Laxative > DG00070  Phenolphthalein

## Comment
ATC code: A06AB04
Chemical structure group: DG00070

## Cross-references
PubChem: 47208172
